NAP1L4 (nucleosome assembly protein 1 like 4)
Homo sapiens, CollecTRI2

Regulator class: candidate transcription cofactor
Content: signed links from curated resources and from text mining of abstracts (ExTRI2); counts in brackets are statements of an increase or a decrease

Activated targets (3):
- BAX (BCL2 associated X, apoptosis regulator): ExTRI2; PMID 31634504
- MMP2 (matrix metallopeptidase 2): ExTRI2; PMID 33583643
- SNAI2 (snail family transcriptional repressor 2): ExTRI2; PMID 33583643

Repressed targets (1):
- CDKN1A (cyclin dependent kinase inhibitor 1A): ExTRI2 (0 up, 2 down); PMID 33583643, 31634504

Targets with no sign in the literature, given a positive sign by the database's default rules (1):
- TP53 (tumor protein p53): ExTRI2; PMID 31634504
